Pathway figure: RAS-MEK-ERK pathway represents a chain of protein signalling pathway that responds to a mitogen binding to a cell surface receptor
Paper: Genetics of inherited cardiocutaneous syndromes: a review. Tara Bardawil, et al. Open Heart. 2016;3(2):e000442. PMC5133403, F2

Caption: The RAS-MEK-ERK pathway represents a chain of protein signalling pathway that responds to a mitogen binding to a cell surface receptor. This chain of protein communications occurs through sequential protein phosphorylation and ends up by affecting the nuclear DNA transcription leading to different cellular changes. Abnormalities of certain factors along the pathway can lead to cardiocutaneous syndromes.
